Organism: Yersinia enterocolitica serotype O:8 / biotype 1B (strain NCTC 13174 / 8081)

Sub-pathway: L-glutamate and succinate from L-arginine
Step 1 of 5: Arginine N-succinyltransferase, gene astA (YE2468), UniProt A1JS43, EC 2.3.1.109
  succinyl-CoA + L-arginine = N(2)-succinyl-L-arginine + CoA + H(+) [RHEA:15185]
  Function: Catalyzes the transfer of succinyl-CoA to arginine to produce N(2)-succinylarginine.
  Evidence for the pathway: by sequence model
Step 2 of 5: N-succinylarginine dihydrolase, gene astB (YE2466), UniProt A1JS35, EC 3.5.3.23
  N(2)-succinyl-L-arginine + 2 H2O + 2 H(+) = N(2)-succinyl-L-ornithine + 2 NH4(+) + CO2 [RHEA:19533]
  Function: Catalyzes the hydrolysis of N(2)-succinylarginine into N(2)-succinylornithine, ammonia and CO(2).
  Evidence for the pathway: by sequence model
Step 3 of 5: Succinylornithine transaminase, gene astC (YE2469), UniProt A1JS45, EC 2.6.1.81
  N(2)-succinyl-L-ornithine + 2-oxoglutarate = N-succinyl-L-glutamate 5-semialdehyde + L-glutamate [RHEA:16953]
  Cofactors: pyridoxal 5'-phosphate
  Evidence for the pathway: by sequence model
Step 5 of 5: Succinylglutamate desuccinylase, gene astE (YE2465), UniProt A1JS32, EC 3.5.1.96
  N-succinyl-L-glutamate + H2O = L-glutamate + succinate [RHEA:15169]
  Cofactors: Zn(2+)
  Function: Transforms N(2)-succinylglutamate into succinate and glutamate.
  Evidence for the pathway: by sequence model

Pathway: L-arginine degradation via AST pathway (amino-acid degradation) in Yersinia enterocolitica serotype O:8 / biotype 1B (strain NCTC 13174 / 8081).
